MNXR169445: reaction in the MetaNetX namespace

Reaction: ethyl (9Z)-hexadecenoate (MNXM100421) + H2O (WATER) = (9Z)-hexadecenoate (MNXM1107900) + ethanol (MNXM1108092) + H(+) (MNXM1)
Mass and charge balanced.
Compounds:
- ethyl (9Z)-hexadecenoate (MNXM100421; chebi:84934), C18H34O2, charge 0, SMILES CCCCCC/C=C\CCCCCCCC(=O)OCC
- H2O (WATER; mnx:WATER), H2O, charge 0, SMILES [H]O[H]
- (9Z)-hexadecenoate (MNXM1107900; chebi:32372), C16H29O2, charge -1, SMILES CCCCCC/C=C\CCCCCCCC(=O)[O-]
- ethanol (MNXM1108092; chebi:16236), C2H6O, charge 0, SMILES CCO
- H(+) (MNXM1; mnx:PROTON), H, charge 1, SMILES [H+]

The same reaction in each source database:
- Rhea 50144: ethyl (9Z)-hexadecenoate + H2O = (9Z)-hexadecenoate + ethanol + H(+)
